HFL1 (SGD:S000001759)
Organism: Saccharomyces cerevisiae S288C
Type: Gene Ontology causal activity model

Annotated activities:
- HFL1 has no recorded molecular function [no data found: GO_REF:0000015]
Other statements:
- HFL1 (located in endoplasmic reticulum) [high throughput direct assay: PMID 26928762]